Text mining of the figure suggests these Homo sapiens genes: JAK3, JAK1, JAK2

Caption: Cartoon representing the overview of the pathogenesis of COVID-19 and the potential activity of ruxolitinib. The left part of the picture reports the most common pathogenetic events happening along SARS-Cov2 infection in 85/90% of patients: after virus invasion, antigen presentation, and establishment of an adaptive immune response, lungs reach the viral clearance with low or no symptoms. The right part of the figure reports instead the worse scenario where an exacerbation of the inflammatory response characterized by increased neutrophils and Th17 activation lead to ferritin overload, alveolar damage with fibrosis, and disseminated intravascular coagulation (DIC) which could potentially kill the patient. These events mainly depend on an uncontrolled activation of the JAK-STAT pathway (trough canonical and non-canonical signaling) which finally leads to uncoordinated production and release of inflammatory cytokines (CRS) within the alveolar microenvironment. By targeting the JAK-STAT pathway, ruxolitinib could disrupt this “vicious circle” and restore the correct alveolar functionality.
Paper: COVID-19: High-JAKing of the Inflammatory “Flight” by Ruxolitinib to Avoid the Cytokine Storm. Cirino Botta, et al. Front Oncol. 2020;10:599502. PMC7819896, F1
Pathway figure: Cartoon representing the overview of the pathogenesis of COVID-19 and the potential activity of ruxolitinib
